TLR4-mediated necroptosis (Human).
Organism: Homo sapiens
Type: Gene Ontology causal activity model

Steps, upstream to downstream:
1. lipopolysaccharide immune receptor activity, enabled by TLR4 [GO_REF:0000024]
   input: TICAM1 [GO_REF:0000024]
   occurs in: plasma membrane (part of macrophage) [PMID 12055629]
   part of: toll-like receptor 4 signaling pathway (part of necroptotic signaling pathway) [GO_REF:0000024]
   directly positively regulates (+) step 2 (TICAM1 signaling adaptor activity) [PMID 16720699]
2. signaling adaptor activity, enabled by TICAM1 [GO_REF:0000024]
   input: RIPK3 [GO_REF:0000024]
   occurs in: cytosol [GO_REF:0000024]
   part of: necroptotic signaling pathway [GO_REF:0000024]
   directly positively regulates (+) step 3 (RIPK3 protein serine/threonine kinase activity) [GO_REF:0000024]
3. protein serine/threonine kinase activity, enabled by RIPK3 [PMID 37884510]
   input: MLKL [PMID 37884510]
   occurs in: cytosol [PMID 22265413]
   part of: necroptotic signaling pathway [PMID 37884510]
   directly positively regulates (+) step 4 (MLKL wide pore channel activity) [PMID 37884510]
4. wide pore channel activity, enabled by MLKL [PMID 24703947]
   occurs in: plasma membrane [PMID 24703947]
   part of: execution phase of necroptosis [PMID 24703947]
   is causally upstream of, positive effect (+) step 6 (SIGLEC12 membrane destabilizing activity) [PMID 41225007]
5. serine-type endopeptidase activity, enabled by TMPRSS4 [PMID 41225007]
   input: SIGLEC12 [PMID 41225007]
   part of: protein maturation (part of positive regulation of necroptotic process) [PMID 41225007]
   directly positively regulates (+) step 6 (SIGLEC12 membrane destabilizing activity) [PMID 41225007]
6. membrane destabilizing activity, enabled by SIGLEC12 [PMID 41225007]
   occurs in: plasma membrane [PMID 41225007]
   part of: execution phase of necroptosis [PMID 41225007]

Gene products: MLKL, RIPK3, SIGLEC12, TICAM1, TLR4, TMPRSS4